A drug

## Properties
* Source: Lonicera japonica
* Component: Flavonoid, Luteolin, Inositol, Wax, Ceryl alcohol, Phytosterol, Tannin, Sterin, Arachic acid, Myristic acid, Elaidic acid, Linolenic acid, Linolic acid, Lonicerin

## Efficacy
* Antibacterial, Antidote, Anti-inflammatory, Diuretic

This drug is Lonicera flower (Non-JPS).
KEGG drug D09140
Also called: Lonicera flower bud; Lonicerae flos

## Classification
* Therapeutic category of drugs in Japan > 5  Crude drugs and Chinese medicine formulations > 51  Crude drugs > 510  Crude drugs > 5100  Crude drugs
* Classification of Japanese OTC drugs > Agents for nervous and sensory systems > 01 Cold remedy (oral use)
* Risk category of Japanese OTC drugs > Third-class OTC drugs > Crude drugs > Lonicera flower
* Traditional Chinese Medicine in Japan > Crude drugs > Drugs for clearing heat > Drugs for clearing heat
* Crude drugs > Dicot plants: asterids > Caprifoliaceae (honeysuckle family)
* Drugs listed in the Japanese Pharmacopoeia > Crude drugs (non-JPS)

## Comment
* Caprifoliaceae (honeysuckle family) Lonicera japonica flower bud; Standards for non-pharmacopoeial crude drugs
* Therapeutic category: 5100
* Product: D09140<JP>

## Cross-references
* PubChem: 96025820
